Organism: Homo sapiens

Receptors in cell-cell communication lists:
1. CRABP2+RARA: listed by OmniPath ligrecextra
2. CRABP2+RARA+RXRA: listed by OmniPath ligrecextra
3. CRABP2+RARB: listed by OmniPath ligrecextra
4. CRABP2+RARB+RXRB: listed by OmniPath ligrecextra
5. CRABP2+RARG: listed by OmniPath ligrecextra
6. CRABP2+RARG+RXRG: listed by OmniPath ligrecextra
7. CRABP2+RXRA: listed by OmniPath ligrecextra
8. CRABP2+RXRB: listed by OmniPath ligrecextra
9. CRABP2+RXRG: listed by OmniPath ligrecextra
10. RORB (Nuclear receptor ROR-beta): listed by OmniPath ligrecextra

Ligand: ALDH1A2
Protein name: Retinal dehydrogenase 2